# KLHL30
Organism: Homo sapiens
Identifier: Q0D2K2
Protein name: Kelch-like protein 30

Regulation collected from pathway and interaction resources:
- AR (Androgen receptor) regulates transcription of KLHL30 [HTRIdb; PMID 20610535]

Intercellular roles and location: intracellular